A human disease entry

Pathogens
* Treponema pallidum subsp. endemicum

Drugs
* Penicillin G benzathine
* Penicillin G procaine

The disease described above: Bejel
KEGG disease H01531
Also called: Endemic syphilis
Category: Bacterial infectious disease

Treponemal infections occurring in humans comprise venereal syphilis and the non-venereal endemic treponematoses. The non-venereal endemic treponematoses are yaws, pinta, and bejel. Bejel, also known as endemic syphilis, is endemic in many parts of the world including Saudi Arabia. The disease usually occurs in patients living in primitive environments with low standard of hygiene. Clinical manifestations of bejel are divided into various stages. Patches on the mucous membranes, angular stomatitis, nonitchy skin eruptions, and generalized lymphadenopathy are the most important early manifestations. In the late stage, affection of skin, bones, and cartilage may lead to severe destruction, especially of the nose and palate.

Classification
* Human diseases in ICD-11 classification > 01 Certain infectious or parasitic diseases > Other bacterial diseases > 1C1F  Endemic non-venereal syphilis
* Genome-based classification of infectious diseases > Bacterial infections > Infections caused by spirochaetes

Comment
* See also H01318 Yaws and H01530 Pinta.

Cross-references
* ICD-11: 1C1F
* ICD-10: A65
* MeSH: D014211

References
* Engelkens HJ et al. Nonvenereal treponematoses in tropical countries. Clin Dermatol 17:143-52; discussion 105-6 (1999) doi:10.1016/S0738-081X(99)00007-3
* Tabbara KF. Endemic syphilis (Bejel). Int Ophthalmol 14:379-81 (1990) PMID:2249914
* Antal GM et al. The endemic treponematoses. Microbes Infect 4:83-94 (2002) PMID:11825779 [pathogen]
